microRNA: hsa-miR-4699-3p
Species: Mus musculus
Database: miRTarBase
Content: experimentally tested microRNA to target interactions; genes are those of the organism named

Weak evidence from HITS-CLIP聽, PMID 24038734 (1):
Txlna
